Ribonuclease ZC3H12A (gene ZC3H12A, UniProt A6QQJ8, BMDBP00469)

Organism: Bos taurus
Type: enzyme
EC: 3.1.-.-
General function: Involved in endonuclease activity
Specific function: Endoribonuclease involved in various biological functions such as cellular inflammatory response and immune homeostasis, glial differentiation of neuroprogenitor cells, cell death of cardiomyocytes, adipogenesis and angiogenesis. Functions as an endoribonuclease involved in mRNA decay. Modulates the inflammatory response by promoting the degradation of a set of translationally active cytokine-induced inflammation-related mRNAs, such as IL6 and IL12B, during the early phase of inflammation. Prevents aberrant T-cell-mediated immune reaction by degradation of multiple mRNAs controlling T-cell activation, such as those encoding cytokines (IL6 and IL2), cell surface receptors (ICOS, TNFRSF4 and TNFR2) and transcription factor (REL). Inhibits cooperatively with ZC3H12A the differentiation of helper T cells Th17 in lungs. They repress target mRNA encoding the Th17 cell-promoting factors IL6, ICOS, REL, IRF4, NFKBID and NFKBIZ. The cooperation requires RNA-binding by RC3H1 and the nuclease activity of ZC3H12A (By similarity). Self regulates by destabilizing its own mRNA. Cleaves mRNA harboring a stem-loop (SL), often located in their 3'-UTRs, during the early phase of inflammation in a helicase UPF1-dependent manner (By similarity). Plays a role in the inhibition of microRNAs (miRNAs) biogenesis (By similarity). Cleaves the terminal loop of a set of precursor miRNAs (pre-miRNAs) important for the regulation of the inflammatory response leading to their degradation, and thus preventing the biosynthesis of mature miRNAs (By similarity). Plays also a role in promoting angiogenesis in response to inflammatory cytokines by inhibiting the production of antiangiogenic microRNAs via its anti-dicer RNase activity (By similarity). Affects the overall ubiquitination of cellular proteins. Positively regulates deubiquitinase activity promoting the cleavage at 'Lys-48'- and 'Lys-63'-linked polyubiquitin chains on TNF receptor-associated factors (TRAFs), preventing JNK and NF-kappa-B signaling pathway activation, and hence negatively regulating macrophage-mediated inflammatory response and immune homeostasis (By similarity). Induces also deubiquitination of the transcription factor HIF1A, probably leading to its stabilization and nuclear import, thereby positively regulating the expression of proangiogenic HIF1A-targeted genes. Involved in a TANK-dependent negative feedback response to attenuate NF-kappaB activation through the deubiquitination of IKBKG or TRAF6 in response to interleukin-1-beta (IL1B) stimulation or upon DNA damage (By similarity). Prevents stress granules (SGs) formation and promotes macrophage apoptosis under stress conditions, including arsenite-induced oxidative stress, heat shock, and energy deprivation. Plays a role in the regulation of macrophage polarization; promotes IL4-induced polarization of macrophages M1 into anti-inflammatory M2 state. May also act as a transcription factor that regulates the expression of multiple genes involved in inflammatory response, angiogenesis, adipogenesis and apoptosis (By similarity). Functions as a positive regulator of glial differentiation of neuroprogenitor cells through an amyloid precursor protein (APP)-dependent signaling pathway (By similarity). Attenuates septic myocardial contractile dysfunction in response to lipopolysaccharide (LPS) by reducing I-kappa-B-kinase (IKK)-mediated NF-kappa-B activation, and hence myocardial proinflammatory cytokine production (By similarity).

Associated metabolites:
Magnesium